MID2 (Homo sapiens): relations recorded in Comparative Toxicogenomics Database

MID2 is affected by FR900359 [PMID 37730182]; acrylamide [PMID 32763439]; aflatoxin B1 [PMID 27153756]; all-trans-retinoic acid [PMID 21934132]; amiodarone [PMID 19774075]; aristolochic acid A [PMID 33212167]; benzo[a]pyrene [PMID 27901495, 30157460]; cyclosporin A [PMID 20106945]; ethylparaben [PMID 37690743]; iron dichloride [PMID 35984750]; methcathinone [PMID 22303338]; methylmercury chloride [PMID 28001369]; nickel atom [PMID 24768652, 25583101]; sunitinib [PMID 31533062]; valproic acid [PMID 25979313].